GDF15 effects on obesity
Growth Differentiation Factor 15 (GDF15): A Survival Protein with Therapeutic Potential in Metabolic Diseases. Seung Joon Baek, et al. Pharmacol Ther. ;198:46-58. PMC7196666, Figure 3

GDF15 effects on obesity. Some tissues express GDF15 and secrete mature GDF15 into the bloodstream. In the brain, mature GDF15 binds to GFRAL/RET receptor and controls food appetite via certain unknown kinase signaling. In addition, pro-GDF15 and mature GDF15 may affect several metabolic pathways, independent of GFRAL/RET receptor pathway. The details are provided in the main text.

Automatic matches of the figure's words to Mus musculus gene names (unchecked): Ret, pc, pk, Gdf15
